HBV modulation of innate immune sensors
Interplay between the Hepatitis B Virus and Innate Immunity: From an Understanding to the Development of Therapeutic Concepts. Suzanne Faure-Dupuy, et al. Viruses. 2017 May;9(5):95. PMC5454408, Figure 2

HBV modulation of innate immune sensors. (1) Interleukin-10 (IL-10) production can impair Natural Killer (NK) cell function, including the non-cytotoxic anti-HBV action of IFN-γ in infected hepatocytes; (2) HBV inhibit innate immune gene inductions in the liver according to HBeAg and HBsAg status; (3) TLR2 is down-regulated by HBV in hepatocytes, leading to a reduced production of pro-inflammatory cytokines/chemokines; (4) HBsAg down-regulates TLR9 in pDC, leading to the inhibition of IFN-α production and; (4’) HBsAg inhibits type-III IFN production upon TLR3 stimulation, hence preventing a relevant NK cell activation; (5) HBc can block the production of IFN upon dsRNA recognition receptor stimulation by the recruitment of EZH2 and immune promoters methylation; (6) HBeAg binds to TIRAP/MyD88 complex to inhibit the TLR2 signaling pathway; (7) HBsAg inhibits JNK pathway preventing IL-12 production; (8) HBx inhibits the dsRNA-mediated IFN response by interacting with host-factors (MAVS, TRIF, IRF3) and/or inducing their degradation by proteasome; (9) HBV polymerase inhibits the dsRNA-mediated IFN response by interfering with the STING and DDX3 function; (10) HBsAg can recruit and trigger the expansion of granulocytic Myeloid-Derived Suppressive Cells (gMDSC), which in turn, specifically inhibit CD4+ and CD8+ T-cell by the production of a large amount of arginase, leading to metabolic deprivation; (11) HBV can activate Kupffer cells (KCs) by the TLR2 pathway, leading to the production of IL-10 and the subsequent inhibition of the lymphocyte response; (12) HBsAg inhibits the AIM2-inflammasome and blocks the production of IL-1β, which has a strong antiviral effect on HBV replication in hepatocytes.

Candidate Homo sapiens genes, from OCR of the figure and alias matching: PDC, AIM2, TLR9, TLR2, TLR3, TLR1, TLR6, CD4, TIRAP, MYD88, RIGI, MAVS, UNK, EZH2
